Reaction: acyl-CoA:malonyl-CoA C-acyltransferase (decarboxylating)
KEGG reaction R09419

Equation
Malonyl-CoA + Acyl-CoA <=> 3-Oxoacyl-CoA + CoA + CO2

Compounds
CoA (C00010, C21H36N7O16P3S)
CO2 (C00011, CO2)
Acyl-CoA (C00040, C22H35N7O17P3SR)
Malonyl-CoA (C00083, C24H38N7O19P3S)
3-Oxoacyl-CoA (C00264, C24H37N7O18P3SR)

Substrate-product pairs
CoA / Acyl-CoA (RC00004)
Malonyl-CoA / 3-Oxoacyl-CoA (RC02888)
Acyl-CoA / 3-Oxoacyl-CoA (RC02997)

Enzymes
very-long-chain 3-oxoacyl-CoA synthase (EC 2.3.1.199)

Orthologs
elongation of very long chain fatty acids protein 6 (ELOVL6, K10203): human ELOVL6
elongation of very long chain fatty acids protein 2 (ELOVL2, K10205): human ELOVL2
elongation of very long chain fatty acids protein 5 (ELOVL5, K10244): human ELOVL5
fatty acid elongase 2 (ELO2, K10245): budding yeast ELO2, ELO1
fatty acid elongase 3 (ELO3, K10246): budding yeast ELO3
elongation of very long chain fatty acids protein 1 (ELOVL1, K10247): human ELOVL1
elongation of very long chain fatty acids protein 3 (ELOVL3, K10248): human ELOVL3
elongation of very long chain fatty acids protein 4 (ELOVL4, K10249): human ELOVL4
elongation of very long chain fatty acids protein 7 (ELOVL7, K10250): human ELOVL7
3-ketoacyl-CoA synthase (KCS, K15397): Arabidopsis KCS1, KCS2, KCS3, KCS4, KCS5, KCS6, KCS7, KCS8, KCS9, KCS10, KCS11, KCS12, KCS13, KCS14, KCS15, KCS16, KCS17, KCS18, KCS19, KCS20, KCS21
